AdP and PI3K/AKT signaling pathway
Apoptin‐derived peptide reverses cisplatin resistance in gastric cancer through the PI3K–AKT signaling pathway. Danyang Zhou, et al. Cancer Med. 2018 Apr;7(4):1369-1383. PMC5911602, F8

Inhibitory effect of AdP on SGC‐7901/CDDP cell PI3K/AKT signaling pathway.

Possible Homo sapiens genes, matched automatically to the figure's text: PIK3CB, PIK3R5, SART3, AKT3, PIK3R4, WDTC1, PIK3CA, PIK3CG, PIK3R6, TBC1D9, AKT1, PIK3CD, AKT2, PIK3R3, ARNT, YBX1
